Pathway figure: Symptom Clusters and Quality of Life in Cervical Cancer Patients Receiving Concurrent Chemoradiotherapy: The Mediating Role of Illness Perceptions
Paper: Symptom Clusters and Quality of Life in Cervical Cancer Patients Receiving Concurrent Chemoradiotherapy: The Mediating Role of Illness Perceptions. Lan Zhang, et al. Front Psychiatry. 2021;12:807974. PMC8841507, F1

Caption: Final structural model. The Standardized path coefficients are presented for each pathway. χ2: Chi-square; df, degrees of freedom; GFI, goodness-of-fit index; AGFI, adjusted goodness-of-fit index; TLI, Tucker–Lewis Index; CFI, comparative fit index; RMSEA, root mean square error of approximation; e, error.
